YWHAE: innate immunity interactions
Curated in InnateDB. Organism: Homo sapiens.

- ADH1B interacts with YWHAE (physical association). anti tag coimmunoprecipitation, epithelial cell, embryonic kidney cell line, PMID 20462248; affinity chromatography technology, PMID 20462248
- AGXT interacts with YWHAE (physical association). anti tag coimmunoprecipitation, epithelial cell, embryonic kidney cell line, PMID 20462248; affinity chromatography technology, PMID 20462248
- ATP5A1 interacts with YWHAE (physical association). anti tag coimmunoprecipitation, epithelial cell, embryonic kidney cell line, PMID 20462248; affinity chromatography technology, PMID 20462248
- BRD4 interacts with YWHAE (physical association; YWHAE dna). chromatin immunoprecipitation assay, epithelial cell, prostate cancer cell line, PMID 27223260
- CDC37 interacts with YWHAE (physical association). anti tag coimmunoprecipitation, epithelial cell, embryonic kidney cell line, PMID 20462248; affinity chromatography technology, PMID 20462248
- CLNS1A interacts with YWHAE (physical association). anti tag coimmunoprecipitation, epithelial cell, embryonic kidney cell line, PMID 20462248; affinity chromatography technology, PMID 20462248
- Complex of 16 interactors (physical association). pull down, epithelial cell, embryonic kidney cell line, PMID 21827211
- Complex of 18 interactors (physical association). pull down, epithelial cell, embryonic kidney cell line, PMID 21827211
- EIF3E interacts with YWHAE (physical association). anti tag coimmunoprecipitation, epithelial cell, embryonic kidney cell line, PMID 20462248; affinity chromatography technology, PMID 20462248
- ERG interacts with YWHAE (physical association; YWHAE dna). chromatin immunoprecipitation assay, epithelial cell, prostate cancer cell line, PMID 27223260
- HDX interacts with YWHAE (physical association). anti tag coimmunoprecipitation, epithelial cell, embryonic kidney cell line, PMID 20462248; affinity chromatography technology, PMID 20462248
- HIST4H4 interacts with YWHAE (physical association; HIST4H4 dna). anti tag coimmunoprecipitation, epithelial cell, embryonic kidney cell line, PMID 20462248; affinity chromatography technology, PMID 20462248
- HNRNPA2B1 interacts with YWHAE (physical association). anti tag coimmunoprecipitation, epithelial cell, embryonic kidney cell line, PMID 20462248; affinity chromatography technology, PMID 20462248
- HNRNPC interacts with YWHAE (physical association). anti tag coimmunoprecipitation, epithelial cell, embryonic kidney cell line, PMID 20462248; affinity chromatography technology, PMID 20462248
- HSP90AB1 interacts with YWHAE (physical association). anti tag coimmunoprecipitation, epithelial cell, embryonic kidney cell line, PMID 20462248; affinity chromatography technology, PMID 20462248
- NPM1 interacts with YWHAE (physical association). anti tag coimmunoprecipitation, epithelial cell, embryonic kidney cell line, PMID 20462248; affinity chromatography technology, PMID 20462248; affinity chromatography technology, PMID 23402259
- PCBP1 interacts with YWHAE (physical association). anti tag coimmunoprecipitation, epithelial cell, embryonic kidney cell line, PMID 20462248; affinity chromatography technology, PMID 20462248
- PHB interacts with YWHAE (physical association). anti tag coimmunoprecipitation, epithelial cell, embryonic kidney cell line, PMID 20462248; affinity chromatography technology, PMID 20462248
- PRPS1 interacts with YWHAE (physical association). anti tag coimmunoprecipitation, epithelial cell, embryonic kidney cell line, PMID 20462248; affinity chromatography technology, PMID 20462248
- PRPSAP2 interacts with YWHAE (physical association). anti tag coimmunoprecipitation, epithelial cell, embryonic kidney cell line, PMID 20462248; affinity chromatography technology, PMID 20462248
- RBM10 interacts with YWHAE (physical association). anti tag coimmunoprecipitation, epithelial cell, embryonic kidney cell line, PMID 20462248; affinity chromatography technology, PMID 20462248
- RPL6 interacts with YWHAE (physical association). anti tag coimmunoprecipitation, epithelial cell, embryonic kidney cell line, PMID 20462248; affinity chromatography technology, PMID 20462248
- RPS3 interacts with YWHAE (physical association). anti tag coimmunoprecipitation, epithelial cell, embryonic kidney cell line, PMID 20462248; affinity chromatography technology, PMID 20462248
- STOML2 interacts with YWHAE (physical association). anti tag coimmunoprecipitation, epithelial cell, embryonic kidney cell line, PMID 20462248; affinity chromatography technology, PMID 20462248
- TSC2 interacts with YWHAE (physical association). pull down, kidney cell line, PMID 16636147; affinity chromatography technology, PMID 17979178; affinity chromatography technology, PMID 19608861
- TUBB4B interacts with YWHAE (physical association). anti tag coimmunoprecipitation, epithelial cell, embryonic kidney cell line, PMID 20462248; affinity chromatography technology, PMID 20462248
- Ubiquitination reaction involving YWHAE and UBB (ubiquitination reaction). ubiquitinase assay, T cell, T-lymphocyte cell line, PMID 24816145
- WDR96 interacts with YWHAE (physical association). anti tag coimmunoprecipitation, epithelial cell, embryonic kidney cell line, PMID 20462248; affinity chromatography technology, PMID 20462248
- YWHAE interacts with ADH4 (physical association). anti tag coimmunoprecipitation, epithelial cell, embryonic kidney cell line, PMID 20462248; affinity chromatography technology, PMID 20462248
- YWHAE interacts with ATP5B (physical association). anti tag coimmunoprecipitation, epithelial cell, embryonic kidney cell line, PMID 20462248; affinity chromatography technology, PMID 20462248
- YWHAE interacts with C11orf84 (physical association). anti tag coimmunoprecipitation, epithelial cell, embryonic kidney cell line, PMID 20462248; affinity chromatography technology, PMID 20462248
- YWHAE interacts with C17orf79 (physical association). anti tag coimmunoprecipitation, epithelial cell, embryonic kidney cell line, PMID 20462248
- YWHAE interacts with CDKN1B (physical association). anti tag coimmunoprecipitation, kidney cell line, PMID 12042314; anti tag coimmunoprecipitation, kidney cell line, PMID 14504289; affinity chromatography technology, PMID 15057270
- YWHAE interacts with DDX21 (physical association). anti tag coimmunoprecipitation, epithelial cell, embryonic kidney cell line, PMID 20462248; affinity chromatography technology, PMID 20462248
- YWHAE interacts with DNAJA1 (physical association). anti tag coimmunoprecipitation, epithelial cell, embryonic kidney cell line, PMID 20462248; affinity chromatography technology, PMID 20462248
- YWHAE interacts with EEF1A2 (physical association). anti tag coimmunoprecipitation, epithelial cell, embryonic kidney cell line, PMID 20462248; affinity chromatography technology, PMID 20462248
- YWHAE interacts with EIF4B (physical association). anti tag coimmunoprecipitation, epithelial cell, embryonic kidney cell line, PMID 20462248; affinity chromatography technology, PMID 20462248
- YWHAE interacts with Grb10 (physical association). pull down, fibroblast, kidney, PMID 15722337; anti tag coimmunoprecipitation, fibroblast, kidney, PMID 15722337
- YWHAE interacts with HDAC4 (physical association). anti tag coimmunoprecipitation, kidney cell line, PMID 17470459; affinity chromatography technology, PMID 10869435; affinity chromatography technology, PMID 17979178; affinity chromatography technology, PMID 23752268; affinity chromatography technology, PMID 19608861
- YWHAE interacts with HNF1A (physical association). coimmunoprecipitation, hepatocyte, hepatoma cell line, PMID 18160415; affinity chromatography technology, PMID 18160415
- YWHAE interacts with HNRNPA3 (physical association). anti tag coimmunoprecipitation, epithelial cell, embryonic kidney cell line, PMID 20462248; affinity chromatography technology, PMID 20462248
- YWHAE interacts with HSP90AA1 (physical association). anti tag coimmunoprecipitation, epithelial cell, embryonic kidney cell line, PMID 20462248
- YWHAE interacts with IDBG-303636 (physical association). anti tag coimmunoprecipitation, epithelial cell, embryonic kidney cell line, PMID 20462248
- YWHAE interacts with ILF2 (physical association). anti tag coimmunoprecipitation, epithelial cell, embryonic kidney cell line, PMID 20462248; affinity chromatography technology, PMID 20462248
- YWHAE interacts with IPO8 (physical association). anti tag coimmunoprecipitation, epithelial cell, embryonic kidney cell line, PMID 20462248; affinity chromatography technology, PMID 20462248
- YWHAE interacts with KPNB1 (physical association). anti tag coimmunoprecipitation, epithelial cell, embryonic kidney cell line, PMID 20462248; affinity chromatography technology, PMID 20462248
- YWHAE interacts with MAP3K6 (physical association). affinity chromatography technology, fibroblast, kidney cell line, PMID 19935702
- YWHAE interacts with MAP3K7 (physical association). anti tag coimmunoprecipitation, epithelial cell, embryonic kidney cell line, PMID 20462248; affinity chromatography technology, PMID 20462248
- YWHAE interacts with PPM1B (physical association). anti tag coimmunoprecipitation, epithelial cell, embryonic kidney cell line, PMID 20462248; affinity chromatography technology, PMID 20462248
- YWHAE interacts with PRPSAP1 (physical association). anti tag coimmunoprecipitation, epithelial cell, embryonic kidney cell line, PMID 20462248; affinity chromatography technology, PMID 20462248
- YWHAE interacts with QPCTL (physical association). anti tag coimmunoprecipitation, epithelial cell, embryonic kidney cell line, PMID 20462248; affinity chromatography technology, PMID 20462248
- YWHAE interacts with RBMXL1 (physical association). anti tag coimmunoprecipitation, epithelial cell, embryonic kidney cell line, PMID 20462248
- YWHAE interacts with RCN2 (physical association). anti tag coimmunoprecipitation, epithelial cell, embryonic kidney cell line, PMID 20462248; affinity chromatography technology, PMID 20462248
- YWHAE interacts with RPL4 (physical association). anti tag coimmunoprecipitation, epithelial cell, embryonic kidney cell line, PMID 20462248; affinity chromatography technology, PMID 20462248
- YWHAE interacts with RPLP0 (physical association). anti tag coimmunoprecipitation, epithelial cell, embryonic kidney cell line, PMID 20462248; affinity chromatography technology, PMID 20462248
- YWHAE interacts with RPS8 (physical association). anti tag coimmunoprecipitation, epithelial cell, embryonic kidney cell line, PMID 20462248; affinity chromatography technology, PMID 20462248
- YWHAE interacts with RUVBL2 (physical association). anti tag coimmunoprecipitation, epithelial cell, embryonic kidney cell line, PMID 20462248; affinity chromatography technology, PMID 20462248
- YWHAE interacts with SF3B1 (physical association). anti tag coimmunoprecipitation, epithelial cell, embryonic kidney cell line, PMID 20462248; affinity chromatography technology, PMID 20462248
- YWHAE interacts with TBK1 (physical association). anti tag coimmunoprecipitation, epithelial cell, embryonic kidney cell line, PMID 20462248; affinity chromatography technology, PMID 20462248
- YWHAE interacts with TMPO (physical association). anti tag coimmunoprecipitation, epithelial cell, embryonic kidney cell line, PMID 20462248; affinity chromatography technology, PMID 20462248
- YWHAE interacts with TUBA3E (physical association). anti tag coimmunoprecipitation, epithelial cell, embryonic kidney cell line, PMID 20462248; affinity chromatography technology, PMID 20462248
- YWHAE interacts with TUBB (physical association). anti tag coimmunoprecipitation, epithelial cell, embryonic kidney cell line, PMID 20462248; affinity chromatography technology, PMID 20462248
- YWHAE interacts with TUT1 (physical association). anti tag coimmunoprecipitation, epithelial cell, embryonic kidney cell line, PMID 20462248
- YWHAE interacts with Tsc2 (physical association). pull down, fibroblast, embryonic fibroblast cell line, PMID 12438239
- YWHAE physically interacts with ATXN1 (physical interaction). two hybrid, PMID 12757707; anti tag coimmunoprecipitation, epithelial cell, cervical cancer cell line, PMID 12757707; two hybrid, PMID 23275563; pull down, PMID 12757707
- YWHAE physically interacts with BIRC3 (physical interaction; BIRC3 dna). chromatin immunoprecipitation assays, epithelial cell, prostate cancer cell line, PMID 15494311; cross-linking study, PMID 15494311
- YWHAE physically interacts with Ksr1 (physical interaction). pull down, embryonic kidney cell line, PMID 18426801
- YWHAE physically interacts with SFTPA2 (physical interaction; SFTPA2 rna). solid phase assay, PMID 26001776